# Deoxyguanosine
KEGG compound C00330
Also called: 2'-Deoxyguanosine

Properties
- Formula: C10H13N5O4
- Exact mass: 267.0968
- Mol weight: 267.24

Reactions
- dGTP + H2O <=> Deoxyguanosine + Triphosphate (R01856, EC 3.1.5.1)
- ATP + Deoxyguanosine <=> ADP + dGMP (R01967, EC 2.7.1.113, 2.7.1.145)
- dGMP + H2O <=> Deoxyguanosine + Orthophosphate (R01968, EC 3.1.3.5, 3.1.3.89)
- Deoxyguanosine + Orthophosphate <=> Guanine + 2-Deoxy-D-ribose 1-phosphate (R01969, EC 2.4.2.1, 2.4.2.4)

Pathways
- Purine metabolism (map00230)
- Metabolic pathways (map01100)
- Nucleotide metabolism (map01232)
- ABC transporters (map02010)

Classification
- Compounds with biological roles > Nucleic acids > Nucleosides > Deoxyribonucleosides

Cross-references
- CAS: 961-07-9
- PubChem: 3624
- ChEBI: 17172
- PDB-CCD: GNG[PDBj] L1J[PDBj]
- J-GLOBAL: J13.863K
